Compound: N-Acetyl-D-mannosamine
KEGG compound C00645
Also called: 2-Acetamido-2-deoxy-D-mannose

[Properties]
* Formula: C8H15NO6
* Exact mass: 221.0899
* Mol weight: 221.21

[Reactions]
* UDP-N-acetyl-alpha-D-glucosamine + H2O <=> N-Acetyl-D-mannosamine + UDP (R00414, EC 3.2.1.183, 5.1.3.14)
* N-Acetyl-D-glucosamine <=> N-Acetyl-D-mannosamine (R01207, EC 5.1.3.8)
* N-Acetylneuraminate + Orthophosphate <=> N-Acetyl-D-mannosamine + Phosphoenolpyruvate + H2O (R01804, EC 2.5.1.56)
* N-Acetylneuraminate <=> N-Acetyl-D-mannosamine + Pyruvate (R01811, EC 4.1.3.3)
* ATP + N-Acetyl-D-mannosamine <=> ADP + N-Acetyl-D-mannosamine 6-phosphate (R02705, EC 2.7.1.60)
* N-Acetyl-D-mannosamine + Orthophosphate <=> N-Acetyl-D-mannosamine 6-phosphate + H2O (R02706, EC 3.1.3.-)
* N-Acetyl-D-mannosamine + UDP <=> UDP-N-acetyl-D-mannosamine + H2O (R02707, EC 5.1.3.14, 3.2.1.-)
* Aceneuramate <=> N-Acetyl-D-mannosamine + Pyruvate (R12768, EC 4.1.3.3)

[Pathways]
* Amino sugar and nucleotide sugar metabolism (map00520)
* O-Antigen nucleotide sugar biosynthesis (map00541)
* Metabolic pathways (map01100)
* Biosynthesis of nucleotide sugars (map01250)

[Modules]
* CMP-Neu5Ac biosynthesis, bacteria, UDP-GlcNAc => CMP-Neu5Ac (M00922)
* CMP-Neu5Ac/Neu5Gc biosynthesis, animals, UDP-GlcNAc => CMP-Neu5Ac => CMP-Neu5Gc (M00955)

[Classification]
* Compounds with biological roles > Carbohydrates > Monosaccharides > Amino sugars
* Nucleotide sugars [br08020.html] > Monosaccharides vs nucleotides

[Cross-references]
* CAS: 3615-17-6
* PubChem: 3918
* ChEBI: 17122 63153
* KNApSAcK: C00019583
* PDB-CCD: BM3[PDBj] BM7[PDBj]
* J-GLOBAL: J149.444I
